Sesquiterpene biosynthesis in Dictyostelium discoideum (Social amoeba)

Class: Sesquiterpene biosynthesis

Member: Cytochrome P450 monooxygenase 521A1, gene cyp521A1, UniProt Q1ZXA1, EC 1.14.-.-
  discoidol + reduced [NADPH--hemoprotein reductase] + O2 => discodiene + acetone + oxidized [NADPH--hemoprotein reductase] + 2 H2O + H(+) [RHEA:74107] PMID:31063135
  Cofactors: heme
  Location: Membrane; Single-pass membrane protein
  Evidence for the pathway: experimental (PMID:31063135)
Member: Terpene synthase 8, gene tps8, UniProt Q54BE5, EC 4.2.3.-
  (2E,6E)-farnesyl diphosphate + H2O => discoidol + diphosphate [RHEA:73987] PMID:31063135
  Function: Terpene synthase; part of the gene cluster that mediates the biosynthesis of the trisnorsesquiterpene discodiene which has a function during later stages of multicellular development, during the transition from fingers to Mexican hats (PubMed:27790999, PubMed:31063135). The terpene synthase tps8 converts its substrate farnesyl diphosphate (FDP) into the bicyclic sesquiterpene alcohol discoidol (PubMed:31063135). The cytochrome P450 monooxygenase cyp521A1 then catalyzes the oxidative degradation of discoidol to form the trisnorsesquiterpene discodiene (PubMed:31063135).
  Evidence for the pathway: experimental (PMID:31063135)
